KCNK9: pathway-derived functional interactions
Reactome functional interaction network. Organism: Homo sapiens.

KCNK9 is functionally linked, without direction, to [same complex] KCNK3.